TNFalpha (part 2 of 2)

Organism: Homo sapiens
Source: NetPath (Pathway Commons 12)

Steps (the source gives no order; links and order are inferred where one step's product is used by another), 531 in all:

509. Acetylation
Equation: HIST3H3 (H3-4) -> HIST3H3 (H3-4) {n-acetyl-lysine at 15}

510. Phosphorylation
Equation: CFLAR -> CFLAR {phosphorylated}
Enzyme or catalyst: AKT1
Evidence (PubMed): 19339247

511. Phosphorylation
Equation: RB1 -> RB1 {phosphorylated} [Nucleus]

512. Phosphorylation
Equation: TAB1 -> TAB1 {O-phospho-L-serine at 423} [cytoplasm]

513. Phosphorylation
Equation: SRC -> SRC {phosphorylated} [cytoplasm]

514. Phosphorylation
Equation: CREB1 -> CREB1 {O-phospho-L-serine at 133} [Nucleus]

515. Phosphorylation
Equation: MAPK14 -> MAPK14 {phosphorylated} [cytoplasm]

516. Phosphorylation
Equation: RPS6KB1 -> RPS6KB1 {phosphorylated}

517. Phosphorylation
Equation: IKBKB -> IKBKB {O4'-phospho-L-tyrosine at 188, O4'-phospho-L-tyrosine at 199} [cytoplasm]
Enzyme or catalyst: SRC
Evidence (PubMed): 12707358

518. Phosphorylation
Equation: NFKBIA -> NFKBIA {O-phospho-L-serine at 32, O-phospho-L-serine at 36} [cytoplasm]
Enzyme or catalyst: IKBKB
Evidence (PubMed): 9346485

519. Phosphorylation
Equation: NFKBIA -> NFKBIA {O-phospho-L-serine at 32, O-phospho-L-serine at 36} [cytoplasm]
Enzyme or catalyst: MAP3K1
Evidence (PubMed): 9008162

520. Protein cleavage
Equation: NFKBIA -> NFKBIA [cytoplasm]

521. Ubiquitination
Equation: RIPK1 -> RIPK1 {ubiquitinated lysine} [cytoplasm]
Enzyme or catalyst: TRAF2
Evidence (PubMed): 16936264, 15258597, 8612133

522. Phosphorylation
Equation: CHUK -> CHUK {O-phospho-L-serine at 180} [cytoplasm]

523. Protein cleavage
Equation: NFKBIA -> NFKBIA [cytoplasm]

524. Phosphorylation
Equation: SMAD3 -> SMAD3 {phosphorylated}

525. Protein cleavage
Equation: TRAF1 -> TRAF1 {D at 163} [cytoplasm]
Enzyme or catalyst: CASP8
Evidence (PubMed): 11098060, 12709429

526. Phosphorylation
Equation: AKT1 -> AKT1 {O-phospho-L-serine at 473} [cytoplasm]

527. Phosphorylation
Equation: MAP2K6 -> MAP2K6 {phosphorylated} [cytoplasm]

528. Proteolytic cleavage
Equation: IKBKB -> IKBKB
Enzyme or catalyst: CASP7
Evidence (PubMed): 11741536

529. Ubiquitination
Equation: IKBKG -> IKBKG {ubiquitinated lysine} [cytoplasm]

530. Ubiquitination
Equation: TRAF2 -> TRAF2 {ubiquitinated lysine at 31} [cytoplasm]

531. Phosphorylation
Equation: NFKB1 -> NFKB1 {O-phospho-L-serine at 928, O-phospho-L-serine at 933} [cytoplasm]
Enzyme or catalyst: IKBKB
Evidence (PubMed): 10469655, 12482991, 11158290

Members (272): ACTL6A, AKAP8, AKT1, AKT2, ALPL, APAF1, ARHGEF1, ARHGEF2, BAG4, BAX, BCL2L1, BCL3, BCL7A, BID, BIRC2, BIRC3, BRINP1, BTRC, CASP10, CASP2, CASP3, CASP7, CASP8, CASP9, CAV1, CCNT1, CDC34, CDC37, CDK5, CDK9, CFL1, CFLAR, CHUK, COMMD1, COPB2, COPS3, COPS5, CRADD, CREB1, CREBBP, CRYAB, CSNK2A1, CUL1, CYBA, DCAF7, DDX3X, DIABLO, DOK1, DPF2, EED, EGFR, ELP1, EP300, ERBB2, ERBB3, FADD, FAF1, FANCD2, FBL, FBXW11, FBXW7, FKBP5, FLNA, FOXO1, G3BP2, GAB1, GLB1, GLG1, GLUL, GRB2, GTF2I, H3-4, HDAC1, HDAC2, HDAC6, HMGB1, HSP90AA1, HSP90AB1, HSPA1A, HSPA5, HSPA8, HSPB1, IKBKB, IKBKE, IKBKG, IQGAP2, IRAK1BP1, IRS1, IRS2, ITCH, JUN, JUNB, KCNQ1, KPNA2, KPNA3, KPNA6, KTN1, LRPPRC, MADD, MAP2K1, MAP2K4, MAP2K5, MAP2K6, MAP2K7, MAP3K1, MAP3K11, MAP3K14, MAP3K2, MAP3K3, MAP3K5, MAP3K7, MAP3K8, MAP4K2, MAPK1, MAPK14, MAPK3, MAPK8, MAPK9, MAPKAPK2, MARK2, MCC, MCM5, MCM7, MTIF2, MTOR, MYL2, MYL9, MYLK, NCF1, NFKB1, NFKB2, NFKBIA, NFKBIB, NFKBIE, NFKBIZ, NKIRAS1, NKIRAS2, NLRP4, NR2C2, NSMAF, NUPR1, OTUD7B, PAK1, PAPOLA, PDCD2, PDK1, PEG3, PFDN2, PIAS3, PIK3R1, PIK3R2, PKN1, PML, POLR1A, POLR1B, POLR1C, POLR1D, POLR1E, POLR2H, POLR2L, PPP1R12A, PPP1R13L, PPP6C, PRC1, PRKCA, PRKCD, PRKCE, PRKCQ, PRKCZ, PSMB5, PSMC1, PSMC2, PSMC3, PSMD1, PSMD12, PSMD13, PSMD2, PSMD3, PSMD6, PSMD7, PTK2, PTPN11, PYGL, RACK1, RASA3, RASAL2, RB1, REL, RELA, RELB, RFFL, RFK, RIPK1, RIPK3, RNF11, RNF25, ROMO1, RPL30, RPL4, RPL6, RPL8, RPS11, RPS13, RPS6KA5, RPS6KB1, RXRA, SEC16A, SKP1, SMAD2, SMAD3, SMARCA4, SMARCB1, SMARCC1, SMARCC2, SMARCE1, SMPD3, SOS1, SOS2, SPAG9, SRC, STAT1, STAT5A, SUMO1, SYK, TAB1, TAB2, TAB3, TANK, TAX1BP1, TBK1, TBKBP1, TIFA, TNF, TNFAIP3, TNFRSF11A, TNFRSF1A, TNFRSF1B, TNFRSF8, TNIP2, TP53, TRADD, TRAF1, TRAF2, TRAF3, TRAF4, TRAF5, TRAF6, TRAF7, TRAIP, TRAP1, TRAPPC9, TRIB3, TRIM32, TRPC4AP, TXLNA, TXN, TXNIP, UBE2D2, UBE2D3, UBE2I, UNC5CL, USP11, USP2, XIAP, YWHAB, YWHAE, YWHAG, YWHAH, YWHAQ, YWHAZ, ZBTB17, ZFAND5